Pathway: peptidoglycan biosynthesis
Organism: Verminephrobacter eiseniae (strain EF01-2)

Class: Cell wall biogenesis

Member: D-alanine--D-alanine ligase, gene ddl (Veis_4572), UniProt A1WRL3, EC 6.3.2.4
  2 D-alanine + ATP = D-alanyl-D-alanine + ADP + phosphate + H(+) [RHEA:11224]
  Cofactors: Mg(2+), Mn(2+)
  Location: Cytoplasm
  Evidence for the pathway: by sequence model
Member: Phospho-N-acetylmuramoyl-pentapeptide-transferase, gene mraY (Veis_4567), UniProt A1WRK8, EC 2.7.8.13
  UDP-N-acetyl-alpha-D-muramoyl-L-alanyl-gamma-D-glutamyl-meso-2,6-diaminopimeloyl-D-alanyl-D-alanine + di-trans,octa-cis-undecaprenyl phosphate = di-trans,octa-cis-undecaprenyl diphospho-N-acetyl-alpha-D-muramoyl-L-alanyl-D-glutamyl-meso-2,6-diaminopimeloyl-D-alanyl-D-alanine + UMP [RHEA:28386]
  Cofactors: Mg(2+)
  Location: Cell inner membrane; Multi-pass membrane protein
  Evidence for the pathway: by sequence model
Member: UDP-N-acetylglucosamine 1-carboxyvinyltransferase, gene murA (Veis_4453), UniProt A1WR98, EC 2.5.1.7
  phosphoenolpyruvate + UDP-N-acetyl-alpha-D-glucosamine = UDP-N-acetyl-3-O-(1-carboxyvinyl)-alpha-D-glucosamine + phosphate [RHEA:18681]
  Location: Cytoplasm
  Evidence for the pathway: by sequence model
Member: UDP-N-acetylmuramate--L-alanine ligase, gene murC (Veis_4571), UniProt A1WRL2, EC 6.3.2.8
  UDP-N-acetyl-alpha-D-muramate + L-alanine + ATP = UDP-N-acetyl-alpha-D-muramoyl-L-alanine + ADP + phosphate + H(+) [RHEA:23372]
  Location: Cytoplasm
  Evidence for the pathway: by sequence model
Member: UDP-N-acetylglucosamine--N-acetylmuramyl-(pentapeptide) pyrophosphoryl-undecaprenol N-acetylglucosamine transferase, gene murG (Veis_4570), UniProt A1WRL1, EC 2.4.1.227
  di-trans,octa-cis-undecaprenyl diphospho-N-acetyl-alpha-D-muramoyl-L-alanyl-D-glutamyl-meso-2,6-diaminopimeloyl-D-alanyl-D-alanine + UDP-N-acetyl-alpha-D-glucosamine = di-trans,octa-cis-undecaprenyl diphospho-[N-acetyl-alpha-D-glucosaminyl-(1->4)]-N-acetyl-alpha-D-muramoyl-L-alanyl-D-glutamyl-meso-2,6-diaminopimeloyl-D-alanyl-D-alanine + UDP + H(+) [RHEA:31227]
  Location: Cell inner membrane; Peripheral membrane protein; Cytoplasmic side
  Evidence for the pathway: by sequence model
